2-hydroxy-6-oxonona-2,4-dienedioate hydrolase
EC 3.7.1.14
Class: Hydrolases > Acting on carbon-carbon bonds > In ketonic substances
Systematic name: (2Z,4E)-2-hydroxy-6-oxona-2,4-dienedioate succinylhydrolase
Also called: mhpC (gene name)

[Reaction]
  (1) (2Z,4E)-2-hydroxy-6-oxonona-2,4-diene-1,9-dioate + H2O = (2Z)-2-hydroxypenta-2,4-dienoate + succinate
  (2) (2Z,4E,7E)-2-hydroxy-6-oxonona-2,4,7-triene-1,9-dioate + H2O = (2Z)-2-hydroxypenta-2,4-dienoate + fumarate

[Reactions in KEGG]
  2-Hydroxy-2,4-pentadienoate + Succinate <=> 2-Hydroxy-6-oxonona-2,4-diene-1,9-dioate + H2O (R02603)
  2-Hydroxy-6-ketononatrienedioate + H2O <=> 2-Hydroxy-2,4-pentadienoate + Fumarate (R06789)

[Substrates]
  (2Z,4E)-2-hydroxy-6-oxonona-2,4-diene-1,9-dioate; H2O; (2Z,4E,7E)-2-hydroxy-6-oxonona-2,4,7-triene-1,9-dioate

[Products]
  (2Z)-2-hydroxypenta-2,4-dienoate; succinate; fumarate

[Pathways]
  Phenylalanine metabolism (map00360)
  Metabolic pathways (map01100)
  Microbial metabolism in diverse environments (map01120)

[Comment]
  This enzyme catalyses a step in a pathway of phenylpropanoid compounds degradation. The first step of the enzyme mechanism involves a reversible keto-enol tautomerization [4].

[Orthologs]
  2-hydroxy-6-oxonona-2,4-dienedioate hydrolase (mhpC, K05714): E. coli mhpC

[History]
  EC 3.7.1.14 created 2011, modified 2012

[References]
  Burlingame R and Chapman PJ. Catabolism of phenylpropionic acid and its 3-hydroxy derivative by Escherichia coli. J Bacteriol 155:113-21 (1983) PMID:6345502
  Burlingame RP et al. Isolation and characterization of Escherichia coli mutants defective for phenylpropionate degradation. J Bacteriol 168:55-64 (1986) PMID:3531186
  Lam W W Y and Bugg T D H. Chemistry of extradiol aromatic ring cleavage: isolation of a stable dienol ring fission intermediate and stereochemistry of its enzymatic hydrolytic clevage. J Chem Soc, Chem Commun 10:1163-1164 (1994)
  Lam WW and Bugg TD. Purification, characterization, and stereochemical analysis of a C-C hydrolase: 2-hydroxy-6-keto-nona-2,4-diene-1,9-dioic acid 5,6-hydrolase. Biochemistry 36:12242-51 (1997) PMID:9315862
  Ferrandez A et al. Genetic characterization and expression in heterologous hosts of the 3-(3-hydroxyphenyl)propionate catabolic pathway of Escherichia coli K-12. J Bacteriol 179:2573-81 (1997) PMID:9098055
  Diaz E et al. Characterization of the hca cluster encoding the dioxygenolytic pathway for initial catabolism of 3-phenylpropionic acid in Escherichia coli K-12. J Bacteriol 180:2915-23 (1998) PMID:9603882
